Steroid biosynthesis in Squalus acanthias (Spiny dogfish)

Class: Lipid metabolism

Member: Steroid 17-alpha-hydroxylase/17,20 lyase, gene CYP17A1, UniProt Q92113, EC 1.14.14.19, 1.14.14.32
  a C21-steroid + reduced [NADPH--hemoprotein reductase] + O2 = a 17alpha-hydroxy-C21-steroid + oxidized [NADPH--hemoprotein reductase] + H2O + H(+) [RHEA:65760]
  17alpha-hydroxyprogesterone + reduced [NADPH--hemoprotein reductase] + O2 = androst-4-ene-3,17-dione + acetate + oxidized [NADPH--hemoprotein reductase] + H2O + 2 H(+) [RHEA:14753]
  17alpha-hydroxypregnenolone + reduced [NADPH--hemoprotein reductase] + O2 = 3beta-hydroxyandrost-5-en-17-one + acetate + oxidized [NADPH--hemoprotein reductase] + H2O + 2 H(+) [RHEA:50244]
  Cofactors: heme
  Location: Membrane
